Dimethyl Sulfoxide
organism not stated, Comparative Toxicogenomics Database, MeSH D004121

Dimethyl Sulfoxide results in increased expression of protein mutant form:
- ABCC1 (PMID 22232552)
- SLC4A1 (PMID 23460825)

Dimethyl Sulfoxide results in decreased activity of protein:
- MSRA (PMID 23022493)

Interactions in context:
- [Allopurinol co-treated with Dimethyl Sulfoxide] inhibits the reaction [Folic Acid results in increased expression of FOS mRNA] (PMID 7922267)
- [Allopurinol co-treated with Dimethyl Sulfoxide] inhibits the reaction [Folic Acid results in increased expression of JUN mRNA] (PMID 7922267)
- [MB protein co-treated with Hydrogen Peroxide] results in increased oxidation of Dimethyl Sulfoxide (PMID 3199797)
- [[MB protein co-treated with Hydrogen Peroxide] results in increased oxidation of Dimethyl Sulfoxide] which results in increased chemical synthesis of Formaldehyde (PMID 3199797)
- Dimethyl Sulfoxide affects the localization of and results in increased activity of SLC4A1 protein mutant form (PMID 23460825)

Effects on cell and tissue processes:
- Dimethyl Sulfoxide results in increased cell differentiation, in Hematopoietic Stem Cells (PMID 8721951)
- Dimethyl Sulfoxide inhibits the reaction [Idarubicin results in increased DNA catabolic process] (PMID 19183515)
